A KEGG ortholog group

## Pathways
* Insulin resistance (map04931)
* Diabetic cardiomyopathy (map05415)

## Diseases
* Parkinson disease (H00057)

## Functional classification
* KEGG Orthology (KO) > Brite Hierarchies > Protein families: metabolism > Protein phosphatases and associated proteins
* Protein phosphatases and associated proteins > Protein serine/threonine phosphatases > Phosphoprotein phosphatases (PPPs) > Protein phosphatase-2 (PP2A) > Other PP2-interacting proteins

This ortholog is serine/threonine-protein phosphatase 2A activator.
KEGG ortholog K17605
Symbol: PPP2R4, PTPA

## Genes in model organisms
* Homo sapiens (human): PTPA
* Mus musculus (house mouse): Ptpa
* Drosophila melanogaster (fruit fly): CG2104, Ptpa, CG8509
* Caenorhabditis elegans (nematode): Y71H2AM.20
* Saccharomyces cerevisiae (budding yeast): RRD1, RRD2
* Arabidopsis thaliana (thale cress): AT4G08960
* Rattus norvegicus (rat): Ptpa
* Danio rerio (zebrafish): ptpa
* Schizosaccharomyces pombe (fission yeast): ypa2, ypa1
* Oryza sativa japonica (Japanese rice): 4340511

## Cross-references
* GO: 0008601

## References
* Chao Y et al. Structure and mechanism of the phosphotyrosyl phosphatase activator. Mol Cell 23:535-46 (2006) doi:10.1016/j.molcel.2006.07.027
